Organism: Staphylococcus aureus

Sub-pathway: staphyloxanthin from farnesyl diphosphate
Step 1 of 5: 4,4'-diapophytoene synthase, gene crtM, UniProt A9JQL9, EC 2.5.1.96
  2 (2E,6E)-farnesyl diphosphate = 15-cis-4,4'-diapophytoene + 2 diphosphate [RHEA:31547] PMID:18276850
  Cofactors: Mg(2+)
  Evidence for the pathway: curator inference

Pathway: staphyloxanthin biosynthesis (carotenoid biosynthesis) in Staphylococcus aureus.
